Organism: Homo sapiens
Location: Membrane; Multi-pass membrane protein
General function: Involved in G-protein coupled receptor activity
Specific function: Gustducin-coupled receptor implicated in the perception of bitter compounds in the oral cavity and the gastrointestinal tract. Signals through PLCB2 and the calcium-regulated cation channel TRPM5
Domains: TAS2R (PF05296)

Associated metabolites:
Calcium

Gene Ontology:
Component: cell part; integral to membrane; intrinsic to membrane; membrane part
Function: g-protein coupled receptor activity; receptor activity; signal transducer activity; molecular transducer activity; transmembrane receptor activity
Process: sensory perception of taste; sensory perception of chemical stimulus; sensory perception; neurological system process; system process; multicellular organismal process; g-protein coupled receptor protein signaling pathway; cell surface receptor linked signaling pathway; signaling pathway; signaling

References:
PMID 15489334, PMID 12690205, PMID 15496549, PMID 12139982, PMID 11696554, PMID 12581520, PMID 12379855

Protein: Taste receptor type 2 member 40 (gene TAS2R40, UniProt P59535, HMDBP08040, locus 7q34); also called G-protein coupled receptor 60, T2R40, T2R58, Taste receptor type 2 member 58